Relations of Homo sapiens UPK1A-AS1 in Comparative Toxicogenomics Database, through Pathway Commons
Pathway Commons computed the links between genes from records about chemicals. Many just mean that two genes share a chemical or a treatment in the cited papers.

UPK1A-AS1 controls expression of UPK1A [PMID 33656867].
UPK1A-AS1 is affected by BKM120 [PMID 36139627]; Lactic Acid [PMID 30851411]; hydroxyl [PMID 33656867]; leflunomide [PMID 28988120]; ozone [PMID 33656867]; paracetamol [PMID 26690555]; sotorasib [PMID 36139627]; trametinib [PMID 36139627].